ModelSEED biochemistry: EC 1.1.1 (part 5 of 21)

2397 reactions.

rxn23153 | 3-[(3aS,4S,5R,7aS)-5-hydroxy-7a-methyl-1-oxo-octahydro-1H-inden-4-yl]-3-hydroxypropanoate dehydrogenase | NAD + 3-[(3aS,4S,5R,7aS)-5-hydroxy-7a-methyl-1-oxo-octahydro-1H-inden-4-yl]-3-hydroxypropanoyl-CoA <=> NADH + H+ + 3-[(3aS,4S,5R,7aS)-5-hydroxy-7a-methyl-1-oxo-octahydro-1H-inden-4-yl]-3-oxopropanoyl-CoA | EC 1.1.1.35; dG'0 6.4 +/- 0.3 kcal/mol (eQuilibrator); MetaCyc RXN-12750
rxn28153 | RXN-10698.x | NAD + OPC8-3-hydroxyacyl-CoA <=> NADH + H+ + OPC8-3-ketoacyl-CoA | EC 1.1.1.35; dG'0 6.4 +/- 0.3 kcal/mol (eQuilibrator); MetaCyc RXN-10698; obsolete duplicate of rxn21061
rxn28160 | RXN-10702.x | NAD + OPC6-3-hydroxyacyl-CoA <=> NADH + H+ + OPC6-3-ketoacyl-CoA | EC 1.1.1.35; dG'0 6.4 +/- 0.3 kcal/mol (eQuilibrator); MetaCyc RXN-10702; obsolete duplicate of rxn21065
rxn28161 | RXN-10703.x | NAD + OPC4-3-hydroxyacyl-CoA <=> NADH + H+ + OPC4-3-ketoacyl-CoA | EC 1.1.1.35; dG'0 6.4 +/- 0.3 kcal/mol (eQuilibrator); MetaCyc RXN-10703; obsolete duplicate of rxn21066
rxn28177 | RXN-11245.x | NAD + 3-(4-hydroxyphenyl)-3-hydroxy-propanoyl-CoA <=> NADH + H+ + 3-(4-hydroxyphenyl)-3-keto-propanoyl-CoA | EC 1.1.1.35; dG'0 5.5 +/- 0.3 kcal/mol (eQuilibrator); MetaCyc RXN-11245; obsolete duplicate of rxn21572
rxn30548 | 3-hydroxyacyl-CoA dehydrogenase | NAD + 3-Hydroxyisobutyrate <=> NADH + H+ + (S)-Methylmalonate semialdehyde | EC 1.1.1.35; dG'0 2.0 +/- 1.1 kcal/mol (openTECR); BiGG HACOADr
rxn31677 | (2S,3S)-3-hydroxy-2-methylbutanoyl-CoA:NAD+ oxidoreductase | NAD + 2-methyl-3-hydroxy-butyryl-CoA => NADH + ADP + 2-Methylacetoacetyl-CoA | EC 1.1.1.35; not balanced as written (MI:C:10/H:11/N:5/O:10/P:2|CI:-4)
rxn31684 | 3alpha,7alpha,24-trihydroxy-5beta-cholestanoyl-CoA:NAD+ oxidoreductase | NAD + 3alpha,7alpha,24-Trihydroxy-5beta-cholestanoyl-CoA => NADH + ADP + 3alpha,7alpha-Dihydroxy-5beta-24-oxocholestanoyl-CoA | EC 1.1.1.35; not balanced as written (MI:C:10/H:11/N:5/O:10/P:2|CI:-4)
rxn31720 | (S)-3-hydroxyacyl-CoA:NAD+ oxidoreductase | NAD + (3S)-3-Hydroxyadipyl-CoA => NADH + ADP + 3-Oxoadipyl-CoA | EC 1.1.1.35; dG'0 -338.4 +/- 1.8 kcal/mol (dGPredictor); not balanced as written (MI:C:10/H:11/N:5/O:10/P:2|CI:-4)
rxn32645 | BHBDCLOS-RXN | NAD + 3-Hydroxybutanoyl-CoA <=> NADH + H+ + Acetoacetyl-CoA | EC 1.1.1.35; dG'0 2.1 +/- 1.7 kcal/mol (openTECR); Rhea 42048, 42049, 42050, 42051
rxn01453 | (R)-3-Hydroxybutanoyl-CoA:NADP+ oxidoreductase | NADP + (R)-3-Hydroxybutanoyl-CoA <=> NADPH + H+ + Acetoacetyl-CoA | EC 1.1.1.36; dG'0 5.2 +/- 2.0 kcal/mol (dGPredictor); KEGG R01977; Rhea 45796, 45797, 45798, 45799
rxn11381 | BHBDCLOS-RXN.c | NAD + M_3_Hydroxybutyryl_CoA <=> NADH + 2 H+ + Acetoacetyl-CoA | EC 1.1.1.36; BiGG 3HBUTCOAR; also called 3-Hydroxybutyryl-CoA-reductase; 3_Hydroxybutyryl_CoA_reductase
rxn12767 | (3R)-3-Hydroxyacyl-CoA:NADP+ oxidoreductase | NADPH + H+ + 3-Oxodecanoyl-CoA <=> NADP + (R)-Hydroxydecanoyl-CoA | EC 1.1.1.36
rxn12768 | (R)-Hydroxyacyl-CoA:NADP oxidoreductase | NADPH + H+ + 3-Oxododecanoyl-CoA <=> NADP + (R)-3-Hydroxydodecanoyl-CoA | EC 1.1.1.36
rxn12769 | (3R)-3-Hydroxyacyl-CoA:NADP+ oxidoreductase | NADPH + H+ + 3-Oxotetradecanoyl-CoA <=> NADP + (R)-3-hydroxytetradecanoyl-coa | EC 1.1.1.36
rxn12770 | (3R)-3-Hydroxyacyl-CoA:NADP+ oxidoreductase | NADPH + H+ + 3-Oxohexanoyl-CoA <=> NADP + (R)-Hydroxyhexanoyl-CoA | EC 1.1.1.36
rxn12771 | (3R)-3-Hydroxyacyl-CoA:NADP+ oxidoreductase | NADPH + H+ + 3-Oxooctanoyl-CoA <=> NADP + (R)-Hydroxyoctanoyl-CoA | EC 1.1.1.36
rxn23002 | RXN-12560.c | NADPH + (R)-3-hydroxyvaleryl-CoA => NADP + 3 H+ + beta-ketovaleryl-CoA | EC 1.1.1.36; dG'0 -20.6 +/- 0.7 kcal/mol (eQuilibrator); MetaCyc RXN-12560; not balanced as written (CI:-4)
rxn23529 | NADP-linked acetoacetyl CoA reductase | NADP + D-3-HYDROXYACYL-COA <=> NADPH + H+ + 3-KETOACYL-COA | EC 1.1.1.36; MetaCyc RXN-13279; also called NADPH:acetoacetyl-CoA reductase; acetoacetyl coenzyme A reductase; acetoacetyl-CoA reductase; hydroxyacyl coenzyme-A dehydrogenase
rxn00159 | (S)-malate:NAD+ oxidoreductase (decarboxylating) | NAD + L-Malate <=> NADH + CO2 + Pyruvate | EC 1.1.1.38, 1.1.1.39; KEGG R00214; MetaCyc 1.1.1.39-RXN, MALIC-NAD-RXN, RXN-19748; BiGG ME1, ME1_rev, ME1m, ME1x; Rhea 12653, 12654, 12655, 12656; also called 'malic' enzyme; (S)-malate:NAD+ oxidoreductase (oxaloacetate-decarboxylating); Malic enzyme; NAD-linked malic enzyme
rxn00162 | oxaloacetate carboxy-lyase (pyruvate-forming) | Oxaloacetate + H+ => CO2 + Pyruvate | EC 1.1.1.38, 1.1.1.40, 4.1.1.112, 4.1.1.3; dG'0 -4.9 +/- 0.9 kcal/mol (Group contribution); KEGG R00217; MetaCyc OXALODECARB-RXN; BiGG OAADC, OXDE; Rhea 15641, 15642, 15643, 15644; also called Oxaloacetate carboxy-lyase; oxalacetic acid decarboxylase; oxalate beta-decarboxylase; oxaloacetate beta-decarboxylase
rxn27459 | Malic enzyme | NAD + L-Malate <=> NADH + CO2 + Pyruvate | EC 1.1.1.38, 1.1.1.39; KEGG R00214; MetaCyc 1.1.1.39-RXN, MALIC-NAD-RXN, RXN-19748; BiGG ME1, ME1_rev, ME1m, ME1x; Rhea 12653, 12654, 12655, 12656; also called 'malic' enzyme; (S)-malate:NAD+ oxidoreductase (decarboxylating); (S)-malate:NAD+ oxidoreductase (oxaloacetate-decarboxylating); NAD-linked malic enzyme; obsolete duplicate of rxn00159, rxn31389, rxn37872
rxn31389 | R__S__malate_NAD__oxidoreductase__decarboxylating_ | NAD + L-Malate <=> NADH + CO2 + Pyruvate | EC 1.1.1.38, 1.1.1.39; KEGG R00214; MetaCyc 1.1.1.39-RXN, MALIC-NAD-RXN, RXN-19748; BiGG ME1, ME1_rev, ME1m, ME1x; Rhea 12653, 12654, 12655, 12656; also called 'malic' enzyme; (S)-malate:NAD+ oxidoreductase (decarboxylating); (S)-malate:NAD+ oxidoreductase (oxaloacetate-decarboxylating); Malic enzyme; obsolete duplicate of rxn00159, rxn27459, rxn37872
rxn37872 | 1.1.1.39-RXN.w | NAD + L-Malate <=> NADH + CO2 + Pyruvate | EC 1.1.1.38, 1.1.1.39; KEGG R00214; MetaCyc 1.1.1.39-RXN, MALIC-NAD-RXN, RXN-19748; BiGG ME1, ME1_rev, ME1m, ME1x; Rhea 12653, 12654, 12655, 12656; also called 'malic' enzyme; (S)-malate:NAD+ oxidoreductase (decarboxylating); (S)-malate:NAD+ oxidoreductase (oxaloacetate-decarboxylating); Malic enzyme; obsolete duplicate of rxn00159, rxn27459, rxn31389
rxn28275 | RXN-3781.m | L-Malate => Oxaloacetate + 2 H+ | EC 1.1.1.39; dG'0 -8.5 +/- 1.5 kcal/mol (dGPredictor); not balanced as written (CI:2)
rxn00161 | (S)-Malate:NADP+ oxidoreductase(oxaloacetate-decarboxylating) | NADP + L-Malate <=> NADPH + CO2 + Pyruvate | EC 1.1.1.40; KEGG R00216; MetaCyc MALIC-NADP-RXN; BiGG MAE1, ME2, ME2m; Rhea 18253, 18254, 18255, 18256; also called 'malic' enzyme; (S)-malate:NADP+ oxidoreductase (oxaloacetate-decarboxylating); L-malate:NADP oxidoreductase; Malate dehydrogenase (oxaloacetate decarboxylating) (NADP+)
rxn27982 | malate dehydrogenase (oxaloacetate-decarboxylating) (NADP+) | NADP + L-Malate <=> NADPH + CO2 + Pyruvate | EC 1.1.1.40; KEGG R00216; MetaCyc MALIC-NADP-RXN; BiGG MAE1, ME2, ME2m; Rhea 18253, 18254, 18255, 18256; also called 'malic' enzyme; (S)-Malate:NADP+ oxidoreductase(oxaloacetate-decarboxylating); (S)-malate:NADP+ oxidoreductase (oxaloacetate-decarboxylating); L-malate:NADP oxidoreductase; obsolete duplicate of rxn00161, rxn27983
rxn27983 | Malate dehydrogenase (oxaloacetate decarboxylating) (NADP+) | NADP + L-Malate <=> NADPH + CO2 + Pyruvate | EC 1.1.1.40; KEGG R00216; MetaCyc MALIC-NADP-RXN; BiGG MAE1, ME2, ME2m; Rhea 18253, 18254, 18255, 18256; also called 'malic' enzyme; (S)-Malate:NADP+ oxidoreductase(oxaloacetate-decarboxylating); (S)-malate:NADP+ oxidoreductase (oxaloacetate-decarboxylating); L-malate:NADP oxidoreductase; obsolete duplicate of rxn00161, rxn27982
rxn27954 | Isocitrate dehydrogenase (NAD+) | NAD + D-isocitrate <=> NADH + CO2 + 2-Oxoglutarate + 3 H+ | EC 1.1.1.41; also called Isocitric dehydrogenase; beta-ketoglutaric-isocitric carboxylase
rxn00198 | Isocitrate:NADP+ oxidoreductase (decarboxylating) | NADP + Isocitrate <=> NADPH + CO2 + 2-Oxoglutarate | EC 1.1.1.42; KEGG R00267; BiGG ICDHy, ICDHym, ICDHyp, ICDHyr; also called Isocitrate dehydrogenase (NADP+); isocitrate dehydrogenase (NADP); isocitrate dehydrogenase (nadp+); isocitratedehydrogenase-NADP
rxn00199 | oxalosuccinate carboxy-lyase (2-oxoglutarate-forming) | H+ + Oxalosuccinate => CO2 + 2-Oxoglutarate | EC 1.1.1.42, 4.1.1.-; dG'0 -3.1 +/- 1.2 kcal/mol (Group contribution); KEGG R00268; MetaCyc RXN-8642; BiGG IDP1_2, IDP2_2, IDP3_2; also called IDH (ambiguous); IDP; IDP1; IDP2
rxn01387 | Isocitrate:NADP+ oxidoreductase | NADP + Isocitrate <=> NADPH + H+ + Oxalosuccinate | EC 1.1.1.42; dG'0 6.4 +/- 0.7 kcal/mol (eQuilibrator); KEGG R01899; BiGG IDP1_1, IDP2_1, IDP3_1; also called Isocitrate dehydrogenase [NADP]; Isocitrate dehydrogenase [NADP],
rxn05794 | oxalosuccinate carboxy-lyase (2-oxoglutarate-forming) | NADP + 2 H+ + Oxalosuccinate <=> NADPH + CO2 + 2-Oxoglutarate | EC 1.1.1.42; also called Oxalosuccinate:NADP+ oxidoreductase (decarboxylating); not balanced as written (CI:-2)
rxn15022 | Isocitrate:NADP+ oxidoreductase (decarboxylating) | NADP + D-threo-Isocitric acid <=> NADPH + CO2 + 2-Oxoglutarate | EC 1.1.1.42; KEGG R00267; MetaCyc ISOCITDEH-RXN; Rhea 19629, 19630, 19631, 19632; also called IDH (ambiguous); IDP; IDP1; IDP2
rxn15023 | Isocitrate:NADP+ oxidoreductase (decarboxylating) | NADP + D-erythro-Isocitric acid <=> NADPH + CO2 + 2-Oxoglutarate | EC 1.1.1.42; KEGG R00267
rxn15279 | Isocitrate:NADP+ oxidoreductase | NADP + D-erythro-Isocitric acid <=> NADPH + H+ + Oxalosuccinate | EC 1.1.1.42; dG'0 6.4 +/- 0.3 kcal/mol (eQuilibrator); KEGG R01899
rxn19942 | IDP1 | NADP + D-threo-Isocitric acid <=> NADPH + CO2 + 2-Oxoglutarate | EC 1.1.1.42; KEGG R00267; MetaCyc ISOCITDEH-RXN; Rhea 19629, 19630, 19631, 19632; also called IDH (ambiguous); IDP; IDP2; IDP3; obsolete duplicate of rxn15022, rxn19943, rxn31392
rxn19943 | IDP1 | NADP + D-threo-Isocitric acid <=> NADPH + CO2 + 2-Oxoglutarate | EC 1.1.1.42; KEGG R00267; MetaCyc ISOCITDEH-RXN; Rhea 19629, 19630, 19631, 19632; also called IDH (ambiguous); IDP; IDP2; IDP3; obsolete duplicate of rxn15022, rxn19942, rxn31392
rxn25050 | IDP1 | H+ + Oxalosuccinate => CO2 + 2-Oxoglutarate | EC 1.1.1.42, 4.1.1.-; dG'0 -3.1 +/- 1.2 kcal/mol (Group contribution); KEGG R00268; MetaCyc RXN-8642; BiGG IDP1_2, IDP2_2, IDP3_2; also called IDH (ambiguous); IDP; IDP2; IDP3; obsolete duplicate of rxn00199, rxn25051
rxn25051 | IDP1 | H+ + Oxalosuccinate => CO2 + 2-Oxoglutarate | EC 1.1.1.42, 4.1.1.-; dG'0 -3.1 +/- 1.2 kcal/mol (Group contribution); KEGG R00268; MetaCyc RXN-8642; BiGG IDP1_2, IDP2_2, IDP3_2; also called IDH (ambiguous); IDP; IDP2; IDP3; obsolete duplicate of rxn00199, rxn25050
rxn30142 | Isocitrate dehydrogenase [NADP], mitochondrial | NADP + Isocitrate <=> NADPH + H+ + Oxalosuccinate | EC 1.1.1.42; dG'0 6.4 +/- 0.7 kcal/mol (eQuilibrator); KEGG R01899; BiGG IDP1_1, IDP2_1, IDP3_1; also called Isocitrate dehydrogenase [NADP]; Isocitrate dehydrogenase [NADP],; Isocitrate:NADP+ oxidoreductase; obsolete duplicate of rxn01387, rxn32167, rxn32171
rxn30399 | Isocitrate dehydrogenase (NADP+) | NADP + Isocitrate <=> NADPH + CO2 + 2-Oxoglutarate | EC 1.1.1.42; KEGG R00267; BiGG ICDHy, ICDHym, ICDHyp, ICDHyr; also called Isocitrate:NADP+ oxidoreductase (decarboxylating); isocitrate dehydrogenase (NADP); isocitratedehydrogenase-NADP; obsolete duplicate of rxn00198, rxn30400, rxn33806
rxn30400 | Isocitrate dehydrogenase (NADP+) | NADP + Isocitrate <=> NADPH + CO2 + 2-Oxoglutarate | EC 1.1.1.42; KEGG R00267; BiGG ICDHy, ICDHym, ICDHyp, ICDHyr; also called Isocitrate:NADP+ oxidoreductase (decarboxylating); isocitrate dehydrogenase (NADP); isocitratedehydrogenase-NADP; obsolete duplicate of rxn00198, rxn30399, rxn33806
rxn31392 | R_Isocitrate_NADP__oxidoreductase__decarboxylating_ | NADP + D-threo-Isocitric acid <=> NADPH + CO2 + 2-Oxoglutarate | EC 1.1.1.42; KEGG R00267; MetaCyc ISOCITDEH-RXN; Rhea 19629, 19630, 19631, 19632; also called IDH (ambiguous); IDP; IDP1; IDP2; obsolete duplicate of rxn15022, rxn19942, rxn19943
rxn32167 | Isocitrate:NADP+ oxidoreductase | NADP + Isocitrate <=> NADPH + H+ + Oxalosuccinate | EC 1.1.1.42; dG'0 6.4 +/- 0.7 kcal/mol (eQuilibrator); KEGG R01899; BiGG IDP1_1, IDP2_1, IDP3_1; also called Isocitrate dehydrogenase [NADP]; Isocitrate dehydrogenase [NADP],; obsolete duplicate of rxn01387, rxn30142, rxn32171
rxn32171 | Isocitrate:NADP+ oxidoreductase | NADP + Isocitrate <=> NADPH + H+ + Oxalosuccinate | EC 1.1.1.42; dG'0 6.4 +/- 0.7 kcal/mol (eQuilibrator); KEGG R01899; BiGG IDP1_1, IDP2_1, IDP3_1; also called Isocitrate dehydrogenase [NADP]; Isocitrate dehydrogenase [NADP],; obsolete duplicate of rxn01387, rxn30142, rxn32167
rxn33794 | oxalosuccinate carboxy-lyase (2-oxoglutarate-forming) | NADP + 2 H+ + Oxalosuccinate <=> NADPH + CO2 + 2-Oxoglutarate | EC 1.1.1.42; also called Oxalosuccinate:NADP+ oxidoreductase (decarboxylating); not balanced as written (CI:-2); obsolete duplicate of rxn05794, rxn33795, rxn33798
rxn33795 | oxalosuccinate carboxy-lyase (2-oxoglutarate-forming) | NADP + 2 H+ + Oxalosuccinate <=> NADPH + CO2 + 2-Oxoglutarate | EC 1.1.1.42; also called Oxalosuccinate:NADP+ oxidoreductase (decarboxylating); not balanced as written (CI:-2); obsolete duplicate of rxn05794, rxn33794, rxn33798
rxn33798 | oxalosuccinate carboxy-lyase (2-oxoglutarate-forming) | NADP + 2 H+ + Oxalosuccinate <=> NADPH + CO2 + 2-Oxoglutarate | EC 1.1.1.42; also called Oxalosuccinate:NADP+ oxidoreductase (decarboxylating); not balanced as written (CI:-2); obsolete duplicate of rxn05794, rxn33794, rxn33795
rxn33806 | Isocitrate dehydrogenase (NADP+) | NADP + Isocitrate <=> NADPH + CO2 + 2-Oxoglutarate | EC 1.1.1.42; KEGG R00267; BiGG ICDHy, ICDHym, ICDHyp, ICDHyr; also called Isocitrate:NADP+ oxidoreductase (decarboxylating); isocitrate dehydrogenase (NADP); isocitratedehydrogenase-NADP; obsolete duplicate of rxn00198, rxn30399, rxn30400
rxn01474 | 6-Phospho-2-dehydro-D-gluconate:NAD+ 2-oxidoreductase | NAD + 6-Phospho-D-gluconate <=> NADH + H+ + 6-Phospho-2-dehydro-D-gluconate | EC 1.1.1.43; dG'0 3.5 +/- 1.5 kcal/mol (dGPredictor); KEGG R02032; MetaCyc 1.1.1.43-RXN; Rhea 16821, 16822, 16823, 16824; also called 2-keto-6-phosphogluconate reductase; 6-phospho-D-gluconate:NAD(P)+ 2-oxidoreductase; 6-phosphogluconate dehydrogenase (NAD); 6-phosphogluconic dehydrogenase
rxn01475 | 6-phospho-D-gluconate:NADP+ 2-oxidoreductase | NADP + 6-Phospho-D-gluconate <=> NADPH + H+ + 6-Phospho-2-dehydro-D-gluconate | EC 1.1.1.43; dG'0 3.5 +/- 1.5 kcal/mol (dGPredictor); KEGG R02034; MetaCyc 1.1.1.43-RXN; BiGG PGC2Di, PGLCNDH; Rhea 16817, 16818, 16819, 16820; also called 2-keto-6-phosphogluconate reductase; 6-phospho-D-gluconate:NAD(P)+ 2-oxidoreductase; 6-phosphogluconate dehydrogenase (NAD); 6-phosphogluconic dehydrogenase
rxn16890 | phosphogluconate dehydrogenase | 6-Phospho-D-gluconate + NAD-P-OR-NOP <=> H+ + 6-Phospho-2-dehydro-D-gluconate + NADH-P-OR-NOP | EC 1.1.1.43; MetaCyc 1.1.1.43-RXN; also called 2-keto-6-phosphogluconate reductase; 6-phospho-D-gluconate:NAD(P)+ 2-oxidoreductase; 6-phosphogluconate dehydrogenase (NAD); 6-phosphogluconic dehydrogenase
rxn33859 | Phosphogluconate dehydrogenase (decarboxylating). | NADP + 6-Phospho-D-gluconate <=> NADPH + CO2 + L-ribulose-5-phosphate | EC 1.1.1.44
rxn01913 | L-Gulonate:NAD+ 3-oxidoreductase | NAD + Gulonate <=> NADH + H+ + 3-Dehydro-L-gulonate | EC 1.1.1.45; dG'0 6.4 +/- 0.3 kcal/mol (eQuilibrator); KEGG R02640; MetaCyc L-GULONATE-3-DEHYDROGENASE-RXN; Rhea 12889, 12890, 12891, 12892; also called L-3-aldonate dehydrogenase; L-3-aldonic dehydrogenase; L-3-hydroxyacid dehydrogenase; L-beta-hydroxy-acid-NAD-oxidoreductase
rxn44625 | unnamed reaction | NADH + H+ => NAD + Gulonate | EC 1.1.1.45; MetaCyc L-GULONATE-3-DEHYDROGENASE-RXN; not balanced as written (MI:C:-6/H:-9/O:-7|CI:1)
rxn01289 | L-Arabinose:NAD+ 1-oxidoreductase | NAD + L-Arabinose <=> NADH + H+ + L-Arabinono-1,4-lactone | EC 1.1.1.46; dG'0 -0.4 +/- 0.6 kcal/mol (eQuilibrator); KEGG R01757
rxn15236 | L-Arabinose:NAD+ 1-oxidoreductase | NAD + beta-L-Arabinose <=> NADH + H+ + L-Arabinono-1,4-lactone | EC 1.1.1.46; dG'0 -2.2 +/- 0.5 kcal/mol (eQuilibrator); KEGG R01757; MetaCyc RXN-8774
rxn15237 | L-Arabinose:NAD+ 1-oxidoreductase | NAD + alpha-L-Arabinose <=> NADH + H+ + L-Arabinono-1,4-lactone | EC 1.1.1.46; dG'0 -2.2 +/- 0.5 kcal/mol (eQuilibrator); KEGG R01757; MetaCyc L-ARABINOSE-1-DEHYDROGENASE-RXN, RXN-8774; also called L-arabinose 1-dehydrogenase
rxn20002 | L-arabinose 1-dehydrogenase | NAD + L-ARABINOSE <=> NADH + H+ + L-Arabinono-1,4-lactone | EC 1.1.1.46; dG'0 -2.6 +/- 0.5 kcal/mol (eQuilibrator); MetaCyc L-ARABINOSE-1-DEHYDROGENASE-RXN; also called L-arabinose:NAD+ 1-oxidoreductase
rxn25137 | RXN-8774.c | L-ARABINOSE + NAD-P-OR-NOP <=> H+ + L-Arabinono-1,4-lactone + NADH-P-OR-NOP | EC 1.1.1.46; MetaCyc RXN-8774
rxn37366 | RXN-8774.c.metaexp.ARABINOSE_NADP_NADPH | NADP + alpha-L-arabinopyranose <=> NADPH + H+ + L-Arabinono-1,4-lactone | EC 1.1.1.46; dG'0 -0.8 +/- 0.5 kcal/mol (eQuilibrator); MetaCyc RXN-21507, RXN-8774; Rhea 42664, 42665, 42666, 42667
rxn37367 | RXN-8774.c.metaexp.ARABINOSE_NAD_NADH | NAD + alpha-L-arabinopyranose <=> NADH + H+ + L-Arabinono-1,4-lactone | EC 1.1.1.46; dG'0 -0.8 +/- 0.5 kcal/mol (eQuilibrator); MetaCyc RXN-8774; Rhea 17925, 17926, 17927, 17928
rxn37368 | RXN-8774.c.metaexp.BETA-L-ARABINOSE_NADP_NADPH | NADP + beta-L-arabinopyranose <=> NADPH + H+ + L-Arabinono-1,4-lactone | EC 1.1.1.46; dG'0 -0.8 +/- 0.5 kcal/mol (eQuilibrator); MetaCyc RXN-8774
rxn37369 | RXN-8774.c.metaexp.BETA-L-ARABINOSE_NAD_NADH | NAD + beta-L-arabinopyranose <=> NADH + H+ + L-Arabinono-1,4-lactone | EC 1.1.1.46; dG'0 -0.8 +/- 0.5 kcal/mol (eQuilibrator); MetaCyc RXN-8774
rxn37370 | RXN-8774.c.metaexp.CPD-12045_NADP_NADPH | NADP + alpha-L-Arabinose <=> NADPH + H+ + L-Arabinono-1,4-lactone | EC 1.1.1.46; dG'0 -2.2 +/- 0.5 kcal/mol (eQuilibrator); MetaCyc RXN-8774
rxn37371 | RXN-8774.c.metaexp.CPD-12046_NADP_NADPH | NADP + beta-L-Arabinose <=> NADPH + H+ + L-Arabinono-1,4-lactone | EC 1.1.1.46; dG'0 -2.2 +/- 0.5 kcal/mol (eQuilibrator); MetaCyc RXN-8774
rxn42428 | unnamed reaction | NAD + L-Arabinofuranose <=> NADH + H+ + L-Arabinono-1,4-lactone | EC 1.1.1.46; dG'0 -2.2 +/- 0.5 kcal/mol (eQuilibrator); MetaCyc L-ARABINOSE-1-DEHYDROGENASE-RXN
rxn19810 | glucose 1-dehydrogenase | beta-D-Glucose + NAD-P-OR-NOP <=> H+ + Gluconolactone + NADH-P-OR-NOP | EC 1.1.1.47; MetaCyc GLUCOSE-1-DEHYDROGENASE-RXN; also called D-glucose dehydrogenase (NAD(P)); beta-D-glucose:NAD(P)+ 1-oxidoreductase; hexose phosphate dehydrogenase
rxn48251 | unnamed reaction | D-Glucose + NAD-P-OR-NOP <=> H+ + Gluconolactone + NADH-P-OR-NOP | EC 1.1.1.47; MetaCyc GLUCOSE-1-DEHYDROGENASE-RXN
rxn00810 | D-Galactose:NAD+ 1-oxidoreductase | NAD + Galactose <=> NADH + H+ + D-Galactono-1,4-lactone | EC 1.1.1.48; dG'0 -3.7 +/- 1.2 kcal/mol (openTECR); KEGG R01094; MetaCyc GALACTODEHYDROG-RXN; Rhea 21296, 21297, 21298, 21299
rxn15124 | D-Galactose:NAD+ 1-oxidoreductase | NAD + beta D-Galactose <=> NADH + H+ + D-Galactono-1,4-lactone | EC 1.1.1.48; dG'0 -3.7 +/- 1.2 kcal/mol (openTECR); KEGG R01094; MetaCyc GALACTODEHYDROG-RXN; also called D-galactose 1-dehydrogenase; D-galactose dehydrogenase; NAD+-dependent D-galactose dehydrogenase; beta-galactose dehydrogenase (ambiguous)
rxn15125 | D-Galactose:NAD+ 1-oxidoreductase | NAD + alpha-D-Galactose <=> NADH + H+ + D-Galactono-1,4-lactone | EC 1.1.1.48; dG'0 -3.7 +/- 1.2 kcal/mol (openTECR); KEGG R01094
rxn01975 | beta-D-Glucose-6-phosphate:NADP+ 1-oxoreductase | NADP + beta-D-Glucose 6-phosphate <=> NADPH + H+ + 6-phospho-D-glucono-1-5-lactone | EC 1.1.1.49; dG'0 -1.0 +/- 1.1 kcal/mol (openTECR); KEGG R02736; MetaCyc GLU6PDEHYDROG-RXN; BiGG G6PBDH; also called 6-phosphoglucose dehydrogenase; D-glucose 6-phosphate dehydrogenase; D-glucose-6-phosphate:NADP+ 1-oxidoreductase; Entner-Doudoroff enzyme
rxn15072 | D-glucose-6-phosphate:NADP+ 1-oxidoreductase | NADP + alpha-D-Glucose 6-phosphate <=> NADPH + H+ + 6-phospho-D-glucono-1-5-lactone | EC 1.1.1.49; dG'0 -1.0 +/- 1.1 kcal/mol (openTECR); KEGG R00835; also called glucose 6-phosphate dehydrogenase (g6p-A)
rxn19775 | glucose-6-phosphate dehydrogenase | NADP + beta-D-Glucose 6-phosphate <=> NADPH + H+ + 6-phospho-D-glucono-1-5-lactone | EC 1.1.1.49; dG'0 -1.0 +/- 1.1 kcal/mol (openTECR); KEGG R02736; MetaCyc GLU6PDEHYDROG-RXN; BiGG G6PBDH; also called 6-phosphoglucose dehydrogenase; D-glucose 6-phosphate dehydrogenase; D-glucose-6-phosphate:NADP+ 1-oxidoreductase; Entner-Doudoroff enzyme; obsolete duplicate of rxn01975, rxn27877, rxn38115
rxn27877 | glucose-6-phosphate dehydrogenase | NADP + beta-D-Glucose 6-phosphate <=> NADPH + H+ + 6-phospho-D-glucono-1-5-lactone | EC 1.1.1.49; dG'0 -1.0 +/- 1.1 kcal/mol (openTECR); KEGG R02736; MetaCyc GLU6PDEHYDROG-RXN; BiGG G6PBDH; also called 6-phosphoglucose dehydrogenase; D-glucose 6-phosphate dehydrogenase; D-glucose-6-phosphate:NADP+ 1-oxidoreductase; Entner-Doudoroff enzyme; obsolete duplicate of rxn01975, rxn19775, rxn38115
rxn35355 | glucose 6-phosphate dehydrogenase (g6p-A) | NADP + alpha-D-Glucose 6-phosphate <=> NADPH + H+ + 6-phospho-D-glucono-1-5-lactone | EC 1.1.1.49; dG'0 -1.0 +/- 1.1 kcal/mol (openTECR); KEGG R00835; also called D-glucose-6-phosphate:NADP+ 1-oxidoreductase; obsolete duplicate of rxn15072
rxn38115 | GLU6PDEHYDROG-RXN.n | NADP + beta-D-Glucose 6-phosphate <=> NADPH + H+ + 6-phospho-D-glucono-1-5-lactone | EC 1.1.1.49; dG'0 -1.0 +/- 1.1 kcal/mol (openTECR); KEGG R02736; MetaCyc GLU6PDEHYDROG-RXN; BiGG G6PBDH; also called 6-phosphoglucose dehydrogenase; D-glucose 6-phosphate dehydrogenase; D-glucose-6-phosphate:NADP+ 1-oxidoreductase; Entner-Doudoroff enzyme; obsolete duplicate of rxn01975, rxn19775, rxn27877
rxn03001 | 3alpha-Hydroxy-5beta-androstan-17-one:NADP+ oxidoreductase (B-specific) | NADP + Etiocholan-3alpha-ol-17-one <=> NADPH + H+ + 5beta-Androstane-3,17-dione | EC 1.1.1.50; dG'0 2.2 +/- 0.4 kcal/mol (eQuilibrator); KEGG R04310; also called (B-specific); 3alpha-Hydroxy-5beta-androstan-17-one:NADP+ oxidoreductase
rxn03299 | Urocortisone:NAD+ oxidoreductase (B-specific) | NAD + Urocortisone <=> NADH + H+ + 4,5beta-Dihydrocortisone | EC 1.1.1.50; dG'0 2.2 +/- 0.4 kcal/mol (eQuilibrator); KEGG R04829
rxn03300 | Urocortisone:NADP+ oxidoreductase (B-specific) | NADPH + H+ + 4,5beta-Dihydrocortisone <=> NADP + Urocortisone | EC 1.1.1.50; dG'0 -2.2 +/- 0.4 kcal/mol (eQuilibrator); KEGG R04830
rxn03302 | Urocortisol:NAD+ oxidoreductase (B-specific) | NAD + Urocortisol <=> NADH + H+ + 5beta-Pregnane-11beta,17alpha,21-triol-3,20-dione | EC 1.1.1.50; dG'0 2.2 +/- 0.4 kcal/mol (eQuilibrator); KEGG R04832
rxn03303 | Urocortisol:NADP+ oxidoreductase (B-specific) | NADP + Urocortisol <=> NADPH + H+ + 5beta-Pregnane-11beta,17alpha,21-triol-3,20-dione | EC 1.1.1.50; dG'0 2.2 +/- 0.4 kcal/mol (eQuilibrator); KEGG R04833
rxn03305 | 3alpha,11beta,21-Trihydroxy-20-oxo-5beta-pregnan-18-al:NAD+ oxidoreductase (B-specific) | NAD + 3alpha,11beta,21-Trihydroxy-20-oxo-5beta-pregnan-18-al <=> NADH + H+ + 11beta,21-Dihydroxy-3,20-oxo-5beta-pregnan-18-al | EC 1.1.1.50; dG'0 2.2 +/- 0.4 kcal/mol (eQuilibrator); KEGG R04835; also called 3alpha,11beta,21-Trihydroxy-20-oxo-5beta-pregnan-18-al:NAD+; oxidoreductase (B-specific)
rxn03306 | 3alpha,11beta,21-Trihydroxy-20-oxo-5beta-pregnan-18-al:NADP+ oxidoreductase (B-specific) | NADP + 3alpha,11beta,21-Trihydroxy-20-oxo-5beta-pregnan-18-al <=> NADPH + H+ + 11beta,21-Dihydroxy-3,20-oxo-5beta-pregnan-18-al | EC 1.1.1.50; dG'0 2.2 +/- 0.4 kcal/mol (eQuilibrator); KEGG R04836; also called 3alpha,11beta,21-Trihydroxy-20-oxo-5beta-pregnan-18-al:NADP+; oxidoreductase (B-specific)
rxn03307 | Tetrahydrocorticosterone:NAD+ oxidoreductase (B-specific) | NAD + Tetrahydrocorticosterone <=> NADH + H+ + 5beta-Pregnane-11beta,21-diol-3,20-dione | EC 1.1.1.50; dG'0 2.2 +/- 0.4 kcal/mol (eQuilibrator); KEGG R04837
rxn03308 | Tetrahydrocorticosterone:NADP+ oxidoreductase (B-specific) | NADP + Tetrahydrocorticosterone <=> NADPH + H+ + 5beta-Pregnane-11beta,21-diol-3,20-dione | EC 1.1.1.50; dG'0 2.2 +/- 0.4 kcal/mol (eQuilibrator); KEGG R04838
rxn03311 | 3alpha,21-Dihydroxy-5beta-pregnane-11,20-dione:NAD+ oxidoreductase (B-specific) | NAD + 5beta-Pregnane-3alpha,21-diol-11,20-dione <=> NADH + H+ + 21-Hydroxy-5beta-pregnane-3,11,20-trione | EC 1.1.1.50; dG'0 2.2 +/- 0.4 kcal/mol (eQuilibrator); KEGG R04842; also called (B-specific); 3alpha,21-Dihydroxy-5beta-pregnane-11,20-dione:NAD+ oxidoreductase
rxn03312 | 3alpha,21-Dihydroxy-5beta-pregnane-11,20-dione:NADP+ oxidoreductase (B-specific) | NADP + 5beta-Pregnane-3alpha,21-diol-11,20-dione <=> NADPH + H+ + 21-Hydroxy-5beta-pregnane-3,11,20-trione | EC 1.1.1.50; dG'0 2.2 +/- 0.4 kcal/mol (eQuilibrator); KEGG R04843; also called (B-specific); 3alpha,21-Dihydroxy-5beta-pregnane-11,20-dione:NADP+ oxidoreductase
rxn03314 | 3alpha-Hydroxy-5beta-pregnane-20-one:NAD+ oxidoreductase (B-specific) | NAD + 3alpha-Hydroxy-5beta-pregnane-20-one <=> NADH + H+ + 5beta-Pregnane-3,20-dione | EC 1.1.1.50; dG'0 2.2 +/- 0.4 kcal/mol (eQuilibrator); KEGG R04845; also called (B-specific); 3alpha-Hydroxy-5beta-pregnane-20-one:NAD+ oxidoreductase
rxn03315 | 3alpha-Hydroxy-5beta-pregnane-20-one:NADP+ oxidoreductase (B-specific) | NADP + 3alpha-Hydroxy-5beta-pregnane-20-one <=> NADPH + H+ + 5beta-Pregnane-3,20-dione | EC 1.1.1.50; dG'0 2.2 +/- 0.4 kcal/mol (eQuilibrator); KEGG R04846; Rhea 69016, 69017, 69018, 69019; also called (B-specific); 3alpha-Hydroxy-5beta-pregnane-20-one:NADP+ oxidoreductase
rxn14041 | Androstan-3alpha,17beta-diol:NADP+ oxidoreductase | NADPH + H+ + Androstanolone <=> NADP + Androstan-3alpha,17beta-diol | EC 1.1.1.50; dG'0 -2.2 +/- 0.4 kcal/mol (eQuilibrator); KEGG R08963
rxn01338 | Testosterone:NADP+ 17-oxidoreductase | NADP + Testosterone <=> NADPH + H+ + Androstenedione | EC 1.1.1.51, 1.1.1.64; dG'0 -0.4 +/- 1.5 kcal/mol (dGPredictor); KEGG R01838; MetaCyc 1.1.1.51-RXN, 1.1.1.64-RXN; Rhea 14981, 14982, 14983, 14984; also called 17-ketoreductase; 17beta-hydroxysteroid:NADP+ 17-oxidoreductase; NADP-dependent testosterone-17beta-oxidoreductase; Testosterone 17-beta-dehydrogenase (NADP+)
rxn01692 | Estradiol-17beta:NAD+ 17-oxidoreductase | NAD + Estradiol <=> NADH + H+ + Estrone | EC 1.1.1.51, 1.1.1.62; dG'0 -1.0 +/- 1.8 kcal/mol (openTECR); KEGG R02352; MetaCyc ESTRADIOL-17-BETA-DEHYDROGENASE-RXN, RXN-22013; Rhea 24612, 24613, 24614, 24615; also called 17beta,20alpha-hydroxysteroid dehydrogenase; 17beta-HSD; 17beta-estradiol dehydrogenase; 20alpha-hydroxysteroid dehydrogenase
rxn01693 | Estradiol-17beta:NADP+ 17-oxidoreductase | NADP + Estradiol <=> NADPH + H+ + Estrone | EC 1.1.1.51, 1.1.1.62; dG'0 2.4 +/- 0.4 kcal/mol (eQuilibrator); KEGG R02353; MetaCyc ESTRADIOL-17-BETA-DEHYDROGENASE-RXN, RXN-12084; Rhea 24616, 24617, 24618, 24619; also called 17beta,20alpha-hydroxysteroid dehydrogenase; 17beta-HSD; 17beta-estradiol dehydrogenase; 20alpha-hydroxysteroid dehydrogenase
rxn02446 | Androst-5-ene-3beta,17beta-diol:NAD+ oxidoreductase | NAD + Androstenediol <=> NADH + H+ + DHA | EC 1.1.1.51; dG'0 2.2 +/- 0.4 kcal/mol (eQuilibrator); KEGG R03406; Rhea 46220, 46221, 46222, 46223
rxn02447 | Androst-5-ene-3beta,17beta-diol:NADP+ oxidoreductase | NADP + Androstenediol <=> NADPH + H+ + DHA | EC 1.1.1.51; dG'0 2.2 +/- 0.4 kcal/mol (eQuilibrator); KEGG R03407; MetaCyc RXN-21977; Rhea 46628, 46629, 46630, 46631
rxn16803 | epiandrosterone:NAD+ oxidoreductase | NAD + Epiandrosterone <=> NADH + H+ + Androstanedione | EC 1.1.1.51; dG'0 2.2 +/- 0.4 kcal/mol (eQuilibrator); KEGG R09956; Rhea 42188, 42189, 42190, 42191
rxn16891 | beta-hydroxy steroid dehydrogenase | Testosterone + NAD-P-OR-NOP <=> H+ + Androstenedione + NADH-P-OR-NOP | EC 1.1.1.51; MetaCyc 1.1.1.51-RXN; also called 17-ketoreductase; 17beta-hydroxy steroid dehydrogenase; 3(or 17)beta-hydroxysteroid dehydrogenase; 3(or 17)beta-hydroxysteroid:NAD(P)+ oxidoreductase
rxn28281 | RXN-4264.c | Campesterol + NAD-P-OR-NOP <=> H+ + Campest-4-en-3-one + NADH-P-OR-NOP | EC 1.1.1.51
rxn28282 | RXN-4264.c.plantexp.NADP_NADPH | NADP + Campesterol <=> NADPH + H+ + Campest-4-en-3-one | EC 1.1.1.51; dG'0 2.2 +/- 0.4 kcal/mol (eQuilibrator); also called RXN-4264-(NADP)
rxn28283 | RXN-4264.c.plantexp.NAD_NADH | NAD + Campesterol <=> NADH + H+ + Campest-4-en-3-one | EC 1.1.1.51; dG'0 2.2 +/- 0.4 kcal/mol (eQuilibrator)
rxn32293 | RXN-4264-(NADP) | NADP + Campesterol <=> NADPH + H+ + Campest-4-en-3-one | EC 1.1.1.51; dG'0 2.2 +/- 0.4 kcal/mol (eQuilibrator); obsolete duplicate of rxn28282
rxn32558 | Estradiol 17 beta-dehydrogenase-(NAD) | NAD + Estradiol <=> NADH + H+ + Estrone | EC 1.1.1.51, 1.1.1.62; dG'0 -1.0 +/- 1.8 kcal/mol (openTECR); KEGG R02352; MetaCyc ESTRADIOL-17-BETA-DEHYDROGENASE-RXN, RXN-22013; Rhea 24612, 24613, 24614, 24615; also called 17beta,20alpha-hydroxysteroid dehydrogenase; 17beta-HSD; 17beta-estradiol dehydrogenase; 20alpha-hydroxysteroid dehydrogenase; obsolete duplicate of rxn01692, rxn32562, rxn36715
rxn32562 | Estradiol 17 beta-dehydrogenase-(NAD) | NAD + Estradiol <=> NADH + H+ + Estrone | EC 1.1.1.51, 1.1.1.62; dG'0 -1.0 +/- 1.8 kcal/mol (openTECR); KEGG R02352; MetaCyc ESTRADIOL-17-BETA-DEHYDROGENASE-RXN, RXN-22013; Rhea 24612, 24613, 24614, 24615; also called 17beta,20alpha-hydroxysteroid dehydrogenase; 17beta-HSD; 17beta-estradiol dehydrogenase; 20alpha-hydroxysteroid dehydrogenase; obsolete duplicate of rxn01692, rxn32558, rxn36715
rxn32656 | Estradiol 17 beta-dehydrogenase-(NADP) | NADP + Estradiol <=> NADPH + H+ + Estrone | EC 1.1.1.51, 1.1.1.62; dG'0 2.4 +/- 0.4 kcal/mol (eQuilibrator); KEGG R02353; MetaCyc ESTRADIOL-17-BETA-DEHYDROGENASE-RXN, RXN-12084; Rhea 24616, 24617, 24618, 24619; also called 17beta,20alpha-hydroxysteroid dehydrogenase; 17beta-HSD; 17beta-estradiol dehydrogenase; 20alpha-hydroxysteroid dehydrogenase; obsolete duplicate of rxn01693, rxn32659, rxn36714
rxn32659 | Estradiol 17 beta-dehydrogenase-(NADP) | NADP + Estradiol <=> NADPH + H+ + Estrone | EC 1.1.1.51, 1.1.1.62; dG'0 2.4 +/- 0.4 kcal/mol (eQuilibrator); KEGG R02353; MetaCyc ESTRADIOL-17-BETA-DEHYDROGENASE-RXN, RXN-12084; Rhea 24616, 24617, 24618, 24619; also called 17beta,20alpha-hydroxysteroid dehydrogenase; 17beta-HSD; 17beta-estradiol dehydrogenase; 20alpha-hydroxysteroid dehydrogenase; obsolete duplicate of rxn01693, rxn32656, rxn36714
rxn33213 | Testosterone 17-beta-dehydrogenase (NADP+) | NADP + Testosterone <=> NADPH + H+ + Androstenedione | EC 1.1.1.51, 1.1.1.64; dG'0 -0.4 +/- 1.5 kcal/mol (dGPredictor); KEGG R01838; MetaCyc 1.1.1.51-RXN, 1.1.1.64-RXN; Rhea 14981, 14982, 14983, 14984; also called 17-ketoreductase; 17beta-hydroxysteroid:NADP+ 17-oxidoreductase; NADP-dependent testosterone-17beta-oxidoreductase; Testosterone:NADP+ 17-oxidoreductase; obsolete duplicate of rxn01338
rxn36714 | 17beta,20alpha-hydroxysteroid dehydrogenase | NADP + Estradiol <=> NADPH + H+ + Estrone | EC 1.1.1.51, 1.1.1.62; dG'0 2.4 +/- 0.4 kcal/mol (eQuilibrator); KEGG R02353; MetaCyc ESTRADIOL-17-BETA-DEHYDROGENASE-RXN, RXN-12084; Rhea 24616, 24617, 24618, 24619; also called 17beta-HSD; 17beta-estradiol dehydrogenase; 20alpha-hydroxysteroid dehydrogenase; Estradiol 17 beta-dehydrogenase-(NADP); obsolete duplicate of rxn01693, rxn32656, rxn32659
rxn36715 | 17beta,20alpha-hydroxysteroid dehydrogenase | NAD + Estradiol <=> NADH + H+ + Estrone | EC 1.1.1.51, 1.1.1.62; dG'0 -1.0 +/- 1.8 kcal/mol (openTECR); KEGG R02352; MetaCyc ESTRADIOL-17-BETA-DEHYDROGENASE-RXN, RXN-22013; Rhea 24612, 24613, 24614, 24615; also called 17beta-HSD; 17beta-estradiol dehydrogenase; 20alpha-hydroxysteroid dehydrogenase; Estradiol 17 beta-dehydrogenase-(NAD); obsolete duplicate of rxn01692, rxn32558, rxn32562
rxn02890 | 3alpha-Hydroxy-5beta-cholanate:NAD+ oxidoreductase | NAD + Lithocholate <=> NADH + H+ + 3-Oxo-5beta-cholanate | EC 1.1.1.52; dG'0 2.2 +/- 0.4 kcal/mol (eQuilibrator); KEGG R04139; MetaCyc 1.1.1.52-RXN; Rhea 19585, 19586, 19587, 19588; also called 3alpha-hydroxycholanate dehydrogenase; alpha-hydroxy-cholanate dehydrogenase
rxn03008 | androstan-3alpha,17beta-diol:NAD+ oxidoreductase | NAD + Androstan-3alpha,17beta-diol <=> NADH + H+ + Androstanolone | EC 1.1.1.53; dG'0 2.2 +/- 0.4 kcal/mol (eQuilibrator); KEGG R04330
rxn03301 | Cortolone:NAD+ oxidoreductase | NAD + Cortolone <=> NADH + H+ + Urocortisone | EC 1.1.1.53; dG'0 6.4 +/- 0.3 kcal/mol (eQuilibrator); KEGG R04831
rxn03304 | Cortol:NAD+ oxidoreductase | NAD + Cortol <=> NADH + H+ + Urocortisol | EC 1.1.1.53; dG'0 6.4 +/- 0.3 kcal/mol (eQuilibrator); KEGG R04834
rxn03313 | 3alpha,20alpha,21-Trihydroxy-5beta-pregnane-11-one:NAD+ oxidoreductase | NAD + 3alpha,20alpha,21-Trihydroxy-5beta-pregnane-11-one <=> NADH + H+ + 5beta-Pregnane-3alpha,21-diol-11,20-dione | EC 1.1.1.53; dG'0 6.4 +/- 0.3 kcal/mol (eQuilibrator); KEGG R04844; also called 3alpha,20alpha,21-Trihydroxy-5beta-pregnane-11-one:NAD+
rxn03316 | Pregnanediol:NAD+ oxidoreductase | NAD + Diol <=> NADH + H+ + 3alpha-Hydroxy-5beta-pregnane-20-one | EC 1.1.1.53; dG'0 6.4 +/- 0.3 kcal/mol (eQuilibrator); KEGG R04847
rxn16892 | 20beta-HSD | NAD + Androstan-3alpha,17beta-diol <=> NADH + H+ + 17-BETA-HYDROXYANDROSTAN-3-ONE | EC 1.1.1.53; dG'0 2.2 +/- 0.4 kcal/mol (eQuilibrator); MetaCyc 1.1.1.53-RXN; Rhea 22400, 22401, 22402, 22403; also called (R)-20-hydroxysteroid dehydrogenase; 20beta-hydroxysteroid dehydrogenase; 3alpha(or 20beta)-hydroxysteroid dehydrogenase; 3alpha(or 20beta)-hydroxysteroid:NAD+ oxidoreductase
rxn02549 | Allyl-alcohol:NADP+ oxidoreductase | NADP + 2-Propen-1-ol <=> NADPH + H+ + Propenal | EC 1.1.1.54; dG'0 6.9 +/- 0.3 kcal/mol (eQuilibrator); KEGG R03572; MetaCyc ALLYL-ALCOHOL-DEHYDROGENASE-RXN; Rhea 12168, 12169, 12170, 12171; also called allyl-alcohol dehydrogenase
rxn19144 | allyl-alcohol:NADP+ oxidoreductase | NADP + 2-Propen-1-ol <=> NADPH + H+ + Propenal | EC 1.1.1.54; dG'0 6.9 +/- 0.3 kcal/mol (eQuilibrator); KEGG R03572; MetaCyc ALLYL-ALCOHOL-DEHYDROGENASE-RXN; Rhea 12168, 12169, 12170, 12171; also called allyl-alcohol dehydrogenase; obsolete duplicate of rxn02549